ZNF679 (Homo sapiens): relations recorded in Comparative Toxicogenomics Database

ZNF679 is affected by Arsenic [PMID 24525453]; aflatoxin B1 [PMID 27153756]; benzo[a]pyrene [PMID 27901495, 32234424]; bisphenol A [PMID 31601247]; fulvestrant [PMID 31601247]; nickel sulfate [PMID 22714537].